Reaction: water (CHEBI:15377) + alpha-D-GlcNAc-(1->4)-D-GlcA (CHEBI:65141) => N-acetyl-alpha-D-glucosamine (CHEBI:44278) + D-glucopyranuronic acid (CHEBI:47952)

Catalytic residues:
- Asp143 (Asp111 in PDB 1fcq chain A, CATH 3.20.20.70): electrostatic stabiliser, modifies pKa, steric role
- Glu145 (Glu113 in PDB 1fcq chain A, CATH 3.20.20.70): activator, increase nucleophilicity, promote heterolysis, proton acceptor, proton donor
- Tyr216 (Tyr184 in PDB 1fcq chain A, CATH 3.20.20.70): steric role
- Tyr259 (Tyr227 in PDB 1fcq chain A, CATH 3.20.20.70): electrostatic stabiliser, steric role, transition state stabiliser
- Trp333 (Trp301 in PDB 1fcq chain A, CATH 3.20.20.70): steric role

Mechanism proposal 1 (rating 3 of 3): As in the chitinolytic enzymes, the sugar ring is distorted towards the transition state, with the antibonding orbital of the scissile bond held in a favourable orientation to overlap with the non-bonding orbital containing one of the ring oxygen lone pairs. In addition, the carbonyl of the substrate N-acetyl moiety is directed towards the C1 carbon. The reaction can then proceed either via an oxocarbonium ion intermediate or an oxozolium ion with a covalent bond between the N-acetyl carbonyl oxygen and the C1 atom. The oxygen of the departing sugar is protonated by Glu 113 acting as a general acid. Later Glu 113 acts as a general base to deprotonate a water molecule as it attacks the intermediate to complete the reaction.
Step 1. Tyr184, Ty227 and Trp301 forces the substrate into a conformation toward the transition state. This causes an intramolecular nucleophilic addition reaction where the oxygen of the N-acetyl group attacks C1 causing the glycosidic bond to break. Glu113 acts as an acid by protonating the leaving group.
Step 2. Glu113 now acts as a base activating a water molecule to hydrolyse the cyclic intermediate and form the final product.
Chemical components: cyclisation, overall product formed, bimolecular nucleophilic substitution, hydrolysis, decyclisation, overall reactant used, proton transfer, intramolecular nucleophilic substitution
References: doi:10.1021/ja970674i; (PMID:11080624); (PMID:19201751)

The enzyme is hyaluronoglucosaminidase (EC 3.2.1.35), M-CSA entry 616. Reference protein:  (Q08169) of Apis mellifera (Honeybee).
Bee venom hyaluronidase is an endo-N-acetyl-D-hexosaminidase that specifically cleaves the beta-1,4-glycosidic bond between N-acetyl glucosamine (GlcNAc) and D-glucuronic acid (GlcA) in hyaluronic acid. It degrades hyaluronic acid in the extracellular matrix of skin, so facilitating penetration of venom constituents into the body. The bee venom enzyme shows some sequence identity with human hyaluronidases, which are involved in hyaluronic acid turnover and also in fertilisation. Bee venom hyaluronidase has been classified with the mammalian enzymes in the glycosidase family 56.
